glutathione transferase
Rhea reaction RHEA:51220

Enzyme classification: EC 2.5.1.18, glutathione transferase
Equation: 1-chloro-2,4-dinitrobenzene + glutathione = 2,4-dinitrophenyl-S-glutathione + chloride + H(+)
Participants:
- 1-chloro-2,4-dinitrobenzene: CHEBI:34718; formula C6H3ClN2O4, charge 0; SMILES O=[N+]([O-])c1ccc(Cl)c([N+](=O)[O-])c1
- glutathione [glutathionate(1−)]: CHEBI:57925; formula C10H16N3O6S, charge -1; SMILES [NH3+][C@@H](CCC(=O)N[C@@H](CS)C(=O)NCC(=O)[O-])C(=O)[O-]
- 2,4-dinitrophenyl-S-glutathione [S-(2,4-dinitrophenyl)glutathione(1−)]: CHEBI:133977; formula C16H18N5O10S, charge -1; SMILES [NH3+][C@@H](CCC(=O)N[C@@H](CSc1ccc([N+](=O)[O-])cc1[N+](=O)[O-])C(=O)NCC(=O)[O-])C(=O)[O-]
- chloride: CHEBI:17996; formula Cl, charge -1; SMILES [Cl-]
- H(+) [hydron]: CHEBI:15378; formula H, charge 1; SMILES [H+]
Reaction SMILES (left to right): O=[N+]([O-])C1=CC([N+](=O)[O-])=C(Cl)C=C1.[NH3+][C@@H](CCC(=O)N[C@@H](CS)C(=O)NCC(=O)[O-])C(=O)[O-]>>[NH3+][C@@H](CCC(=O)N[C@@H](CSC1=C([N+](=O)[O-])C=C([N+](=O)[O-])C=C1)C(=O)NCC(=O)[O-])C(=O)[O-].[Cl-].[H+]
Status: approved, chemically balanced.
Gene Ontology function: GO:0004364 glutathione transferase activity
Cross-references: EcoCyc GST-RXN; MetaCyc GST-RXN; Reactome R-HSA-3301943.2
Specific form of: RX + glutathione = an S-substituted glutathione + a halide anion + H(+) (RHEA:16437)

Enzymes curated in Swiss-Prot (49 proteins, 16 organisms):
- Homo sapiens (Human): PTGES, Prostaglandin E synthase (O14684; physiological direction left-to-right; experimental; PMID:12672824, PMID:27684486); GSTA4, Glutathione S-transferase A4 (O15217; physiological direction left-to-right; experimental; PMID:10329152, PMID:9461507); LANCL1, Glutathione S-transferase LANCL1 (O43813; by similarity); GSTA1, Glutathione S-transferase A1 (P08263; physiological direction left-to-right; experimental; PMID:10395737); GSTA2, Glutathione S-transferase A2 (P09210; physiological direction left-to-right; experimental; PMID:10395737, PMID:15077012); GSTM3, Glutathione S-transferase Mu 3 (P21266; physiological direction left-to-right; experimental; PMID:10587441, PMID:2345169, PMID:8218382); GSTM5, Glutathione S-transferase Mu 5 (P46439; physiological direction left-to-right; experimental; PMID:10587441); GSTM4, Glutathione S-transferase Mu 4 (Q03013; experimental; PMID:8203914, PMID:8373352); GSTA3, Glutathione S-transferase A3 (Q16772; physiological direction left-to-right; by similarity); GSTA5, Glutathione S-transferase A5 (Q7RTV2; physiological direction left-to-right; experimental; PMID:19664689); MGST2, Microsomal glutathione S-transferase 2 (Q99735; experimental; PMID:23409838, PMID:8703034)
- Mus musculus (Mouse): Mgst2, Microsomal glutathione S-transferase 2 (A2RST1; by similarity); Lancl1, Glutathione S-transferase LANCL1 (O89112; experimental; PMID:25158856); Gsta2, Glutathione S-transferase A2 (P10648; physiological direction left-to-right; by similarity); Gsta1, Glutathione S-transferase A1 (P13745; physiological direction left-to-right; by similarity); Gstm3, Glutathione S-transferase Mu 3 (P19639; physiological direction left-to-right; by similarity); Gsta4, Glutathione S-transferase A4 (P24472; physiological direction left-to-right; experimental; PMID:10508391); Gsta3, Glutathione S-transferase A3 (P30115; physiological direction left-to-right; by similarity); Gstm5, Glutathione S-transferase Mu 5 (P48774; physiological direction left-to-right; by similarity); Gstm4, Glutathione S-transferase Mu 4 (Q8R5I6; experimental; PMID:12069689); Ptges, Prostaglandin E synthase (Q9JM51; by similarity)
- Rattus norvegicus (Rat): Gsta1, Glutathione S-transferase alpha-1 (P00502; physiological direction left-to-right; by similarity); Gsta2, Glutathione S-transferase alpha-2 (P04903; physiological direction left-to-right; by similarity); Gsta3, Glutathione S-transferase alpha-3 (P04904; physiological direction left-to-right; experimental; PMID:8051171); Gsta4, Glutathione S-transferase alpha-4 (P14942; physiological direction left-to-right; by similarity); Gsta5, Glutathione S-transferase alpha-5 (P46418; physiological direction left-to-right; experimental; PMID:8051171); Gstm4, Glutathione S-transferase Mu 4 (Q5BK56; by similarity); Ptges, Prostaglandin E synthase (Q9JHF3; by similarity); Lancl1, Glutathione S-transferase LANCL1 (Q9QX69; by similarity); Gstm5, Glutathione S-transferase Mu 5 (Q9Z1B2; physiological direction left-to-right; experimental; PMID:9545290)
- Saccharomyces cerevisiae (strain ATCC 204508 / S288c) (Baker's yeast): GRX2, Glutaredoxin-2 (P17695; experimental; PMID:12684511); GRX1, Glutaredoxin-1 (P25373; experimental; PMID:12684511)
- Antechinus stuartii (Brown marsupial mouse): Glutathione S-transferase (P80894; physiological direction left-to-right; by similarity)
- Bos taurus (Bovine): LANCL1, Glutathione S-transferase LANCL1 (F1MVX2; by similarity); GSTA2, Glutathione S-transferase A2 (O18879; physiological direction left-to-right; by similarity); GSTA1, Glutathione S-transferase A1 (Q28035; physiological direction left-to-right; by similarity); MGST2, Microsomal glutathione S-transferase 2 (Q2KJG4; by similarity); GSTA4, Glutathione S-transferase A4 (Q5E9G0; physiological direction left-to-right; by similarity); PTGES, Prostaglandin E synthase (Q95L14; by similarity)
- Canis lupus familiaris (Dog) (Canis familiaris): PTGES, Prostaglandin E synthase (A0SYQ0; by similarity)
- Cavia porcellus (Guinea pig): Glutathione S-transferase A (P81706; physiological direction left-to-right; by similarity)
- Danio rerio (Zebrafish) (Brachydanio rerio): lancl1, Glutathione S-transferase LANCL1 (Q90ZL2; by similarity)
- Equus caballus (Horse): PTGES, Prostaglandin E synthase (Q8HZJ2; by similarity)
- Gallus gallus (Chicken): Glutathione S-transferase (Q08392; physiological direction left-to-right; by similarity)
- Macaca fascicularis (Crab-eating macaque) (Cynomolgus monkey): PTGES, Prostaglandin E synthase (Q6PWL6; by similarity)
- Macaca fuscata fuscata (Japanese macaque): GSTM3, Glutathione S-transferase Mu 3 (Q9BEA9; physiological direction left-to-right; by similarity)
- Mesocricetus auratus (Golden hamster): GSTM5, Glutathione S-transferase Mu 5 (P86214; physiological direction left-to-right; by similarity)
- Oryctolagus cuniculus (Rabbit): Glutathione S-transferase alpha I (Q08863; physiological direction left-to-right; by similarity)
- Sus scrofa (Pig): Glutathione S-transferase alpha M14 (P51781; physiological direction left-to-right; by similarity)

Literature: PMID:16548513, PMID:10783391, PMID:7272504, PMID:11695986
